Curated chemical-gene interactions, Comparative Toxicogenomics Database
Organism: Homo sapiens

The compound results in increased secretion of protein:
- CCL2, CXCL8, TNF, TPSB2 (PMID 34826398)

The compound results in increased phosphorylation of protein:
- MAPK1, MAPK3 (PMID 34826398)

Compound: proadrenomedullin (9-20) (MeSH C108283)
